MNXR144566: Protein synthesis (B. subtilis)

Reaction: 505.1 L-alanine (MNXM1105732) + 655.5 L-leucine (MNXM1106761) + 154.6 L-histidine (MNXM1107769) + 280.1 L-asparagine (MNXM1107821) + 304.1 L-proline (MNXM114) + 611.4 L-lysine (MNXM1364268) + 280.1 L-aspartate (MNXM1364497) + 352.6 L-threonine (MNXM142) + 580.7 L-valine (MNXM199) + 772.3 glycine (MNXM29) + 492.8 L-glutamine (MNXM37) + 510.7 L-isoleucine (MNXM728337) + 409.1 L-serine (MNXM737787) + 107.3 L-cysteine (MNXM738068) + 214.5 L-methionine (MNXM738804) + 365.3 L-arginine (MNXM739527) + 492.8 L-glutamate (MNXM741173) + 102.8 L-tryptophan (MNXM741553) + 332.9 L-phenylalanine (MNXM741664) + 209.7 L-tyrosine (MNXM76) = 1000 Protein (MNXM733324)
Not balanced or not checked.
Compounds:
- L-alanine (MNXM1105732; chebi:57972), C3H7NO2, charge 0, SMILES C[C@H]([NH3+])C(=O)[O-]
- L-leucine (MNXM1106761; chebi:57427), C6H13NO2, charge 0, SMILES CC(C)C[C@H]([NH3+])C(=O)[O-]
- L-histidine (MNXM1107769; chebi:57595), C6H9N3O2, charge 0, SMILES [NH3+][C@@H](CC1=CNC=N1)C(=O)[O-]
- L-asparagine (MNXM1107821; chebi:58048), C4H8N2O3, charge 0, SMILES NC(=O)C[C@H]([NH3+])C(=O)[O-]
- L-proline (MNXM114; chebi:60039), C5H9NO2, charge 0, SMILES O=C([O-])[C@@H]1CCC[NH2+]1
- L-lysine (MNXM1364268; chebi:32551), C6H15N2O2, charge 1, SMILES [NH3+]CCCC[C@H]([NH3+])C(=O)[O-]
- L-aspartate (MNXM1364497; chebi:29991), C4H6NO4, charge -1, SMILES [NH3+][C@@H](CC(=O)[O-])C(=O)[O-]
- L-threonine (MNXM142; chebi:57926), C4H9NO3, charge 0, SMILES C[C@@H](O)[C@H]([NH3+])C(=O)[O-]
- L-valine (MNXM199; chebi:57762), C5H11NO2, charge 0, SMILES CC(C)[C@H]([NH3+])C(=O)[O-]
- glycine (MNXM29; chebi:57305), C2H5NO2, charge 0, SMILES [NH3+]CC(=O)[O-]
- L-glutamine (MNXM37; chebi:58359), C5H10N2O3, charge 0, SMILES NC(=O)CC[C@H]([NH3+])C(=O)[O-]
- L-isoleucine (MNXM728337; chebi:58045), C6H13NO2, charge 0, SMILES CC[C@H](C)[C@H]([NH3+])C(=O)[O-]
- L-serine (MNXM737787; chebi:33384), C3H7NO3, charge 0, SMILES [NH3+][C@@H](CO)C(=O)[O-]
- L-cysteine (MNXM738068; chebi:35235), C3H7NO2S, charge 0, SMILES [NH3+][C@@H](CS)C(=O)[O-]
- L-methionine (MNXM738804; chebi:57844), C5H11NO2S, charge 0, SMILES CSCC[C@H]([NH3+])C(=O)[O-]
- L-arginine (MNXM739527; chebi:32682), C6H15N4O2, charge 1, SMILES NC(=[NH2+])NCCC[C@H]([NH3+])C(=O)[O-]
- L-glutamate (MNXM741173; chebi:29985), C5H8NO4, charge -1, SMILES [NH3+][C@@H](CCC(=O)[O-])C(=O)[O-]
- L-tryptophan (MNXM741553; chebi:57912), C11H12N2O2, charge 0, SMILES [NH3+][C@@H](CC1=CNC2=C1C=CC=C2)C(=O)[O-]
- L-phenylalanine (MNXM741664; chebi:58095), C9H11NO2, charge 0, SMILES [NH3+][C@@H](CC1=CC=CC=C1)C(=O)[O-]
- L-tyrosine (MNXM76; chebi:58315), C9H11NO3, charge 0, SMILES [NH3+][C@@H](CC1=CC=C(O)C=C1)C(=O)[O-]
- Protein (MNXM733324; seedM:cpd11463)

The same reaction in each source database:
- ModelSEED rxn05296 (Protein synthesis (B. subtilis); Protein synthesis (gram positive)): 0.4928 L-Glutamate + 0.7723 Glycine + 0.5051 L-Alanine + 0.6114 L-Lysine + 0.2801 L-Aspartate + 0.3653 L-Arginine + 0.4928 L-Glutamine + 0.4091 L-Serine + 0.2145 L-Methionine + 0.1028 L-Tryptophan + 0.3329 L-Phenylalanine + 0.2097 L-Tyrosine + 0.1073 L-Cysteine + 0.6555 L-Leucine + 0.1546 L-Histidine + 0.3041 L-Proline + 0.2801 L-Asparagine + 0.5807 L-Valine + 0.3526 L-Threonine + 0.5107 L-Isoleucine = Protein
